Organism: Homo sapiens
Source: UniProt tissue, tissue

Members (5):
1. HTR1A, IL16, JAK3, NAV3, TNFRSF13B

Category: Resting T-cells